CASD1 (Homo sapiens): relations recorded in Comparative Toxicogenomics Database
Pathway Commons computed the links between genes from records about chemicals. Many just mean that two genes share a chemical or a treatment in the cited papers.

CASD1 has its expression controlled by NOG [PMID 27188386].
CASD1 is affected by (-)-epigallocatechin 3-gallate [PMID 22079256]; 17beta-estradiol [PMID 21453500, 32145629]; 17beta-hydroxy-5alpha-androstan-3-one [PMID 29581250]; 2,3,7,8-tetrachlorodibenzodioxine [PMID 20106945, 21632981]; N(alpha)-methyl-L-tryptophan [PMID 31054353]; aristolochic acid A [PMID 33212167]; benzo[a]pyrene [PMID 27901495]; benzo[a]pyrene diol epoxide I [PMID 19150397]; bleomycin A5 [PMID 21040473]; butanal [PMID 26079696]; copper(II) sulfate [PMID 19549813]; cyclosporin A [PMID 25562108]; dicrotophos [PMID 28302478]; dorsomorphin [PMID 27188386]; doxorubicin [PMID 29803840]; hydralazine [PMID 17183730]; methotrexate [PMID 24449571]; potassium chromate [PMID 22079256]; quercetin [PMID 21632981]; sodium arsenite [PMID 34032870]; trichostatin A [PMID 24935251, 28542535]; valproic acid [PMID 17183730, 20421339, 20546886, 21427059, 23179753, 24383497 and 6 more].